Calvin-Benson-Bassham cycle in Acinetobacter baylyi ADP1
Subsystem of OptFlux repository model iAbaylyiV4, a genome-scale metabolic model of Acinetobacter baylyi ADP1. It holds 5 reactions and 4 genes.
The model file names no subsystems; reactions are grouped by the subsystem or pathway that their identifiers have in BiGG, VMH, KEGG or MetaCyc, so a group may be only a fragment of its pathway.

1. fructose-bisphosphatase
   fructose-1,6-bisphosphate + h2o -> phosphate + fructose-6-phosphate  (cytosol)
   Genes: ACIAD_RS11935 [ACIAD2625]

2. transketolase (erythrose-4p)
   erythrose-4-phosphate + xylulose-5-phosphate <-> glyceraldehyde-3-phosphate + fructose-6-phosphate  (cytosol)
   Genes: tkt [ACIAD2035]

3. transketolase (ribose-5p)
   xylulose-5-phosphate + ribose-5-phosphate <-> sedoheptulose-7-phosphate + glyceraldehyde-3-phosphate  (cytosol)
   Genes: tkt [ACIAD2035]

4. ribose 5-phosphate epimerase
   ribose-5-phosphate <-> ribulose-5-phosphate  (cytosol)
   Genes: rpiA [ACIAD1358]

5. ribulose phosphate 3-epimerase
   ribulose-5-phosphate <-> xylulose-5-phosphate  (cytosol)
   Genes: rpe [ACIAD0685]

Genes: tkt, ACIAD_RS11935, rpiA, rpe